MNXR175279: RXN-4444.c.metaexp.CPD-7875_CPD-7886

Reaction: tetradecanal + H2O2 = tetradecan-1-ol + O2
Mass and charge balanced.
Compounds:
- tetradecanal (MNXM13002; chebi:84067), C14H28O, charge 0, SMILES CCCCCCCCCCCCCC=O
- H2O2 (MNXM732620; chebi:16240), H2O2, charge 0, SMILES [H]OO[H]
- tetradecan-1-ol (MNXM33011; chebi:77417), C14H30O, charge 0, SMILES CCCCCCCCCCCCCCO
- O2 (MNXM735438; chebi:15379), O2, charge 0, SMILES O=O

The same reaction in each source database:
- Rhea 69488: tetradecan-1-ol + O2 = tetradecanal + H2O2
- ModelSEED rxn19106 (RXN-4444.c.metaexp.CPD-7875_CPD-7886): O2 + 1-tetradecanol = H2O2 + tetradecanal
- ModelSEED rxn37242 (RXN-4444.v.metaexp.CPD-7875_CPD-7886): O2 + 1-tetradecanol = H2O2 + tetradecanal
- ModelSEED rxn37245 (RXN-4444.x.metaexp.CPD-7875_CPD-7886): O2 + 1-tetradecanol = H2O2 + tetradecanal
